Benzoate degradation via CoA ligation /// Butanoate metabolism in an organism that the file does not name
Subsystem of OptFlux repository model iCM925, a genome-scale metabolic model of an organism that the file does not name. It holds 1 reaction and 1 gene.

1. HACD1y
   aacoa + h + nadph => 3hbcoa + nadp  (cytoplasm)
   Genes: Cbei_0325